Curated chemical-gene interactions, Comparative Toxicogenomics Database
Organism: Homo sapiens

Interactions in context:
- the compound inhibits the reaction [SLC22A2 protein results in increased uptake of 4-(4-dimethylaminostyryl)-1-methylpyridinium] (PMID 21599003)

Effects on cell and tissue processes:
- the compound results in decreased regulation of blood pressure, in Cardiovascular System (PMID 3795968)
- the compound results in decreased regulation of heart rate, in Cardiovascular System (PMID 3795968)

Compound: Bretylium Tosylate (MeSH D001950)
